Organism: Burkholderia lata (strain ATCC 17760 / DSM 23089 / LMG 22485 / NCIMB 9086 / R18194 / 383)

Member: Anhydro-N-acetylmuramic acid kinase, gene anmK (Bcep18194_A3768), UniProt Q39JJ7, EC 2.7.1.170
  1,6-anhydro-N-acetyl-beta-muramate + ATP + H2O = N-acetyl-D-muramate 6-phosphate + ADP + H(+) [RHEA:24952]
  Function: Catalyzes the specific phosphorylation of 1,6-anhydro-N-acetylmuramic acid (anhMurNAc) with the simultaneous cleavage of the 1,6-anhydro ring, generating MurNAc-6-P. Is required for the utilization of anhMurNAc either imported from the medium or derived from its own cell wall murein, and thus plays a role in cell wall recycling.
  Evidence for the pathway: by sequence model
Member: N-acetylmuramic acid 6-phosphate etherase, gene murQ (Bcep18194_C7244), UniProt Q39MM8, EC 4.2.1.126
  N-acetyl-D-muramate 6-phosphate + H2O = N-acetyl-D-glucosamine 6-phosphate + (R)-lactate [RHEA:26410]
  Evidence for the pathway: by sequence model

Pathway: peptidoglycan recycling (cell wall biogenesis) in Burkholderia lata (strain ATCC 17760 / DSM 23089 / LMG 22485 / NCIMB 9086 / R18194 / 383).
